Organism: Pseudomonas aeruginosa PAO1
General function: oxidation-reduction process
Specific function: oxidoreductase activity

Protein: hypothetical protein (PA5145)